Organism: Arabidopsis thaliana
Source: AGRIS AtRegNet

Targets (1):
- HAK5 (AT4G13420), high affinity K+ transporter 5: direct, Unknown et al., PMID 23825216

Regulon: AT3G61950 regulon
Regulator gene: basic helix-loop-helix (bHLH) DNA-binding superfamily protein
